MNXR207040: reaction in the MetaNetX namespace

Reaction: Tryptophanyl-Tyrosyl-Glutamine + 2 H2O = L-glutamine + L-tryptophan + L-tyrosine
Mass and charge balanced.

The same reaction in each source database:
- VMH TRPTYRGLNr: 2 Water + Tryptophanyl-Tyrosyl-Glutamine => L-glutamine + L-tyrosine + L-tryptophan
